Regulon: PerR regulon
Organism: Bacillus halodurans C-125
Source: RegPrecise 3
Regulator type: Transcription factor
Regulation mode: repressor
Size: 11 genes in 6 operons
Method: comparative genomics reconstruction; positions are relative to the first gene's start codon
Biological process: Oxidative stress response; Peroxide stress response
Effector: Hydrogen peroxide; Manganese ion, (Mn2+); Iron ion, (Fe2+)
Regulator family: FUR
Regulator locus tag: BH0951
Regulog: PerR - Bacillales

Regulated operons:
- BH3116. Site: TGATAAAAACTATAG at -114 (score 4.1). Genes: BH3116: Metal-dependent hydrolase.
- zosA. Sites: CAATAATTTTTATTA at -206 (score 4.4); TTAAAATTATTATTG at -189 (score 5); TAATGATGATTATTA at -83 (score 4.3). Genes: zosA (BH0744): Zn(2+)-translocating P-type ATPase.
- perR. Site: TTATAAAGATTATAA at -54 (score 5.4). Genes: perR (BH0951): Transcriptional regulator of peroxide stress response, Fur family.
- hemA-hemX-hemC-hemD-hemB-hemL. Sites: TAATAATAATTCTAA at -249 (score 5.3); TTAGACATGTTATAA at -83 (score 4.1). Genes: hemA (BH3048): Glutamyl-tRNA reductase (EC 1.2.1.70); hemX (BH3047): HemX protein, negative effector of steady-state concentration of glutamyl-tRNA reductase; hemC (BH3046): Porphobilinogen deaminase (EC 2.5.1.61); hemD (BH3045): Uroporphyrinogen-III synthase (EC 4.2.1.75); hemB (BH3044): Delta-aminolevulinic acid dehydratase (EC 4.2.1.24); hemL (BH3043): Glutamate-1-semialdehyde aminotransferase (EC 5.4.3.8).
- fur. Sites: TTATAACAAATATTA at -118 (score 4.3); TAATAATAATTATCT at -101 (score 4.4); TAATAATCATTATTA at -77 (score 5.1). Genes: fur (BH1527): Transcriptional regulator for iron transport and metabolism.
- yxbB. Site: TTAGAATCATTATAA at -55 (score 5.5). Genes: yxbB (BH1951): SAM-dependent methyltransferase (EC 2.1.1.-).
